SBML model, repository nanni25/Parameter-Estimation-in-Dynamical-Systems: Lactose synthesis

Organism: Homo sapiens
Publication: PMID 806951
Annotated as: Reactome R-HSA-5653890, GO:0005989

Synthesis of the disaccharide lactose takes place within the Golgi apparatus of epithelial cells of the lactating mammary gland. The synthesis itself is a single chemical reaction of free glucose and UDP-galactose to form lactose and UDP. For this reaction to occur, glucose is transported from the cytosol into the Golgi lumen, and B4GALT1 interacts with LALBA (alpha-lactalbumin) to modulate its substrate specificity (Brew and Hill 1975).

Compartments: Golgi lumen GO:0005796; Golgi membrane GO:0000139; cytosol GO:0005829

Species
- Lac [Golgi lumen]: symbol species_5653871; Reactome R-ALL-5653871. Derived from a Reactome SimpleEntity. This is a small compound
- UDP [Golgi lumen]: symbol species_205687; Reactome R-ALL-205687. Derived from a Reactome SimpleEntity. This is a small compound
- B4GALT1 [Golgi membrane]: symbol species_528072; UniProt P15291 B4GALT1; Reactome R-HSA-528072; Reactome R-MMU-528072; Reactome R-CFA-528072; Reactome R-BTA-528072; Reactome R-SSC-528072; Reactome R-DRE-528072; Reactome R-XTR-528072. Derived from a Reactome EntityWithAccessionedSequence. This is a protein
- Glc [Golgi lumen]: symbol species_964746; Reactome R-ALL-964746. Derived from a Reactome SimpleEntity. This is a small compound
- UDP-Gal [Golgi lumen]: symbol species_735682; Reactome R-ALL-735682. Derived from a Reactome SimpleEntity. This is a small compound
- Glc [cytosol]: symbol species_70113; Reactome R-ALL-70113. Derived from a Reactome SimpleEntity. This is a small compound
- B4GALT1:LALBA [Golgi membrane]: symbol species_5653885; Reactome R-HSA-5653885; UniProt P00709 LALBA; UniProt P15291 B4GALT1; Reactome R-MMU-5653885; Reactome R-CFA-5653885; Reactome R-BTA-5653885; Reactome R-SSC-5653885; Reactome R-DRE-5653885. Derived from a Reactome Complex. Here is Reactomes nested structure for this complex: (P00709, P15291). Reactome uses a nested structure for complexes, which cannot be fully represented in SBML Level 3 Version 1 core
- H+ [Golgi lumen]: symbol species_425969; Reactome R-ALL-425969. Derived from a Reactome SimpleEntity. This is a small compound
- SLC2A1 tetramer [Golgi membrane]: symbol species_5653881; Reactome R-HSA-5653881; UniProt P11166 SLC2A1; Reactome R-MMU-5653881; Reactome R-RNO-5653881; Reactome R-CFA-5653881; Reactome R-BTA-5653881; Reactome R-SSC-5653881; Reactome R-DRE-5653881. Derived from a Reactome Complex. Here is Reactomes nested structure for this complex: (4xP11166). Reactome uses a nested structure for complexes, which cannot be fully represented in SBML Level 3 Version 1 core
- LALBA [Golgi lumen]: symbol species_5653896; UniProt P00709 LALBA; Reactome R-HSA-5653896; Reactome R-MMU-5653896; Reactome R-CFA-5653896; Reactome R-BTA-5653896; Reactome R-SSC-5653896; Reactome R-DRE-5653896; Reactome R-XTR-5653896. Derived from a Reactome EntityWithAccessionedSequence. This is a protein
- Mn2+ [Golgi lumen]: symbol species_5653875; Reactome R-ALL-5653875. Derived from a Reactome SimpleEntity. This is a small compound

Reactions
1. B4GALT1:LALBA transfers Gal from UDP-Gal to Glc to form Lac: Glc [Golgi lumen] + UDP-Gal [Golgi lumen] => UDP [Golgi lumen] + Lac [Golgi lumen] + H+ [Golgi lumen]
   catalyst: B4GALT1:LALBA [Golgi membrane]
   rate = lambda_5653878 * species_5653885^10 / (0.5^10 + species_5653885^10) * species_964746 * species_735682
   Reactome R-HSA-5653878, GO:0004461, EC 2.4.1.22, PMID 11947697, PMID 806951, PMID 11419947
   In the Golgi membrane, the B4GALT1 subunit of the B4GALT1:LALBA (beta-1,4-galactosyltransferase 1 : alpha-lactalbumin) complex catalyzes the transfer of galactose from UDP-galactose to free glucose to form galactose and UDP (Andrews 1970; Ramakrishnan and Qasba 2001). The representation here of a stable protein complex catalyzing the transformation of small molecule substrates provides a simplified view of the true reaction mechanism (Brew and Hill 1975), but is sufficient to identify the key participating molecules and their roles.
2. SLC2A1 tetramer transports Glc from cytosol to Golgi lumen: Glc [cytosol] => Glc [Golgi lumen]
   catalyst: SLC2A1 tetramer [Golgi membrane]
   rate = lambda_5653873 * species_5653881^10 / (0.5^10 + species_5653881^10) * species_70113
   Reactome R-HSA-5653873, GO:0055056, PMID 10759149
   SLC2A1 (aka GLUT1) tetramer in the Golgi membrane mediates the facilitated diffusion of glucose from the cytosol into the Golgi lumen. SLC2A1, normally confined to the plasma membrane, is also abundant in the Golgi membranes of epithelial cells of the lactating mammary gland, as demonstrated experimentally in mice (Nemeth et al. 2000). It is not known how this physiological state-specific relocalization is regulated.
3. B4GALT1 binds LALBA: B4GALT1 [Golgi membrane] + LALBA [Golgi lumen] => B4GALT1:LALBA [Golgi membrane]
   catalyst: LALBA [Golgi lumen]
   stimulators: UDP-Gal [Golgi lumen], Mn2+ [Golgi lumen]
   rate = lambda_5653886 * species_5653875^10 / (0.5^10 + species_5653875^10) * species_735682^10 / (0.5^10 + species_735682^10) * species_528072 * species_5653896
   Reactome R-HSA-5653886, GO:0140767, PMID 11947697, PMID 806951, PMID 11419947
   B4GALT1 (beta-1,4-galactosyltransferase 1) in the Golgi membrane associates with LALBA (alpha-lactalbumin) to form a heterodimer. This binding reaction is positively regulated by Mn2+ ions and UDP-galactose. This heterodimer has been observed both in solution in vitro and in crystalline form (Andrews 1970; Ramakrishnan and Qasba 2001). The galactosyltransferase enzyme is found in the Golgi membrane of many cell types. LALBA is expressed specifically in the lactating mammary gland. Binding LALBA modulates the specificity of the galactosyltransferase enzyme. Alone, B4GALT1 transfers galactose moieties to glycolipids and N-linked oligosaccharides of glycoproteins. Complexed with LALBA, it transfers galactose to free glucose to form lactose (Brew and Hill 1975).
4. Source for Glc [cytosol]: (nothing) => Glc [cytosol]
   rate = K_in_70113
5. Source for UDP-Gal [Golgi lumen]: (nothing) => UDP-Gal [Golgi lumen]
   rate = K_in_735682
6. Source for B4GALT1 [Golgi membrane]: (nothing) => B4GALT1 [Golgi membrane]
   rate = K_in_528072
7. Source for LALBA [Golgi lumen]: (nothing) => LALBA [Golgi lumen]
   rate = K_in_5653896
8. Source for SLC2A1 tetramer [Golgi membrane]: (nothing) => SLC2A1 tetramer [Golgi membrane]
   rate = K_in_5653881
9. Source for Mn2+ [Golgi lumen]: (nothing) => Mn2+ [Golgi lumen]
   rate = K_in_5653875
10. Sink for Lac [Golgi lumen]: Lac [Golgi lumen] => (nothing)
   rate = K_out_5653871
11. Sink for UDP [Golgi lumen]: UDP [Golgi lumen] => (nothing)
   rate = K_out_205687
12. Sink for H+ [Golgi lumen]: H+ [Golgi lumen] => (nothing)
   rate = K_out_425969

Rules and equations
- d(y_5653871)/dt = (species_5653871 - y_5653871) / (time + 1e-06)
- d(y2_5653871)/dt = (species_5653871^2 - y2_5653871) / (time + 1e-06)

Parameters
lambda_5653873 (Rate constant for Glc transport) = 10; lambda_5653886 (Rate constant for Complex formation) = 10; lambda_5653878 (Rate constant for Lac synthesis) = 10; K_in_70113 = 10; K_in_735682 = 10; K_in_528072 = 10; K_in_5653896 = 10; K_in_5653881 = 10; K_in_5653875 = 10; K_out_5653871 (Flux out for Lac) = 1; K_out_205687 (Flux out for UDP) = 1; K_out_425969 (Flux out for H+) = 1
y_5653871 (Mean of Lac) = 0; y2_5653871 (Second Moment of Lac) = 0